Pathway figure: Reciprocal Relationship Between Calcium Signaling and Circadian Clocks: Implications for Calcium Homeostasis, Clock Function, and Therapeutics
Paper: Reciprocal Relationship Between Calcium Signaling and Circadian Clocks: Implications for Calcium Homeostasis, Clock Function, and Therapeutics. Javier Cavieres-Lepe, et al. Front Mol Neurosci. 2021;14:666673. PMC8144308, F2
Possible Drosophila melanogaster genes, matched automatically to the figure's text: tim, cry, per, RyR, NFAT, SERCA
Possible Homo sapiens genes, matched automatically to the figure's text: CLOCK, BMAL1, RCAN1
Possible Mus musculus genes, matched automatically to the figure's text: Tim, Clock, Bmal1, Rcan1

Caption: Circadian clocks impose a daily rhythm on intracellular Ca2+signaling. (A) Photic inputs via CRY or other signaling molecules such as PLC cause a phase-shift in the expression of molecular clock components in the mammalian and Drosophila central clocks. In turn, TTFL regulate cytosolic Ca2+ rhythms. In SCN neurons, circadian oscillations of Ca2+ levels are also dependent on the mobilization of Ca2+ from the endoplasmic reticulum. (B) Circadian clocks impose a daily rhythm of expression to a large number of components of the Ca2+signaling pathway by acting at transcriptional or post-transcriptional levels (including by regulating alternative splicing in Drosophila and microRNA in mice). In addition, in mice, the Ca2+/calcineurin/NFAT pathway exhibits a rhythmic activity in peripheral clocks, such as the one present in skeletal muscle or heart, which is probably mediated by inputs from the central clock. IP3R, inositol 1,4,5-triphosphate Receptor; NFAT, nuclear factor of activated T-cells; RORE, ROR response elements. RCAN1, regulator of calcineurin 1. RyR, ryanodine receptor. SERCA, sarcoplasmic/endoplasmic reticulum Ca2+ ATPase. See for other abbreviations.
